Organism: Salmonella heidelberg (strain SL476)

Sub-pathway: S-adenosylmethioninamine from S-adenosyl-L-methionine
Step 1 of 1: S-adenosylmethionine decarboxylase proenzyme, gene speD (SeHA_C0189), UniProt B4TJD1, EC 4.1.1.50
  S-adenosyl-L-methionine + H(+) = S-adenosyl 3-(methylsulfanyl)propylamine + CO2 [RHEA:15981]
  Cofactors: pyruvate
  Evidence for the pathway: by sequence model

Pathway: S-adenosylmethioninamine biosynthesis (amine and polyamine biosynthesis) in Salmonella heidelberg (strain SL476).
